Organism: Desulforamulus reducens (strain ATCC BAA-1160 / DSM 100696 / MI-1) (Desulfotomaculum reducens)

Sub-pathway: (S)-lactate from pyruvate
Step 1 of 1: L-lactate dehydrogenase, gene ldh (Dred_2797), UniProt A4J898, EC 1.1.1.27
  (S)-lactate + NAD(+) = pyruvate + NADH + H(+) [RHEA:23444]
  Regulation: Allosterically activated by fructose 1,6-bisphosphate (FBP).
  Location: Cytoplasm
  Function: Catalyzes the conversion of lactate to pyruvate.
  Evidence for the pathway: by sequence model

Pathway: pyruvate fermentation to lactate (fermentation) in Desulforamulus reducens (strain ATCC BAA-1160 / DSM 100696 / MI-1) (Desulfotomaculum reducens).
